Equation: (2E,6E,10E)-geranylgeranyl diphosphate + H2O = 8-hydroxycopalyl diphosphate
Left side:
- (2E,6E,10E)-geranylgeranyl diphosphate [2-trans,6-trans,10-trans-geranylgeranyl diphosphate(3−)]: CHEBI:58756; formula C20H33O7P2, charge -3; SMILES CC(C)=CCC/C(C)=C/CC/C(C)=C/CC/C(C)=C/COP(=O)([O-])OP(=O)([O-])[O-]
- H2O [water]: CHEBI:15377; formula H2O, charge 0; SMILES O
Right side:
- 8-hydroxycopalyl diphosphate [copal-8-ol diphosphate(3−)]: CHEBI:64283; formula C20H35O8P2, charge -3; SMILES C/C(=C\COP(=O)([O-])OP(=O)([O-])[O-])CC[C@@H]1[C@@]2(C)CCCC(C)(C)[C@@H]2CC[C@@]1(C)O
Reaction SMILES (left to right): CC(C)=CCC/C(C)=C/CC/C(C)=C/CC/C(C)=C/COP(=O)([O-])OP(=O)([O-])[O-].[H]O[H]>>[H][C@@]12CC[C@@](C)(O)[C@H](CC/C(C)=C/COP(=O)([O-])OP(=O)([O-])[O-])[C@@]1(C)CCCC2(C)C
Status: approved, chemically balanced.

Enzymes curated in Swiss-Prot (5 proteins, 4 organisms):
- Abies balsamea (Balsam fir) (Pinus balsamea): CAS (H8ZM73; experimental; PMID:22337889)
- Cistus creticus subsp. creticus (Rock rose): CLS (E2IHE0; experimental; PMID:20595348)
- Nicotiana tabacum (Common tobacco): CPS2 (G3CCC0; experimental; PMID:22672125)
- Salvia sclarea (Clary sage): LPS (G8GJ95; physiological direction left-to-right; experimental; PMID:22959531, PMID:23113661); LPS (G8GJ96; physiological direction left-to-right; experimental; PMID:22834731, PMID:23113661)

Literature: PMID:20595348

Enzyme classification: EC 4.2.1.133, copal-8-ol diphosphate hydratase
Gene Ontology function: GO:0102161 copal-8-ol diphosphate synthase activity
Cross-references: MetaCyc RXN-11772; KEGG R09967
Rhea entry RHEA:32703.
